Root tip, tissue not stated
Oryza sativa, GreenCells

Tissue: tissue not stated

Published markers (1):
- LOC_Os06g39590: -; PCMDB
